Progranulin (PGRN) in vascular pathophysiology
Progranulin’s Protective Mechanisms and Therapeutic Potential in Cardiovascular Disease. Gan Qiao, et al. Cells. 2025 Jun;14(11). PMC12153738, F3

Progranulin (PGRN) in vascular pathophysiology. PGRN regulates critical cellular constituents involved in vascular health and disease, including vascular smooth muscle cells, endothelial cells, platelets, macrophages, and calcific aortic valve cells. The figure illustrates that PGRN interacts with multiple receptors, notably SORT1 and EphA2, initiating diverse downstream signaling cascades. In endothelial cells, PGRN activates the Akt/eNOS/NO pathway, which promotes vasodilation and contributes to blood pressure regulation. Concurrently, PGRN modulates inflammatory responses by attenuating the expression of adhesion molecules and pro-inflammatory cytokines, including VCAM-1, ICAM-1, TNF-α, and MCP-1, primarily through the inhibition of the NF-κB pathway

Text mining of the figure suggests these Homo sapiens genes: SORT1, EPHA2, TLR4, VCAM1, ICAM1, SMAD5, SMAD1
